Regulon: DgoR regulon
Organism: Escherichia coli str. K-12 substr. MG1655
Source: RegPrecise 3
Regulator type: Transcription factor
Regulation mode: repressor
Size: 5 genes in 1 operons
Method: comparative genomics reconstruction; positions are relative to the first gene's start codon
Biological process: Galactonate utilization
Effector: Galactonate
Regulator family: GntR/Others
Regulator locus tag: b4479
Regulog: DgoR - Enterobacteriales

Regulated operons:
- dgoR-dgoK-dgoA-dgoD-dgoT. Sites: TTGTAGTACAA at -140 (score 5.5); TTGTACTACAT at -119 (score 4.1); TGGTACTACAA at -76 (score 4). Genes: dgoR (b4479): D-Galactonate repressor DgoR, GntR family; dgoK (b3693): 2-dehydro-3-deoxygalactonokinase (EC 2.7.1.58); dgoA (b4477): 2-dehydro-3-deoxyphosphogalactonate aldolase (EC 4.1.2.21); dgoD (b4478): Galactonate dehydratase (EC 4.2.1.6); dgoT (b3691): D-galactonate transport.
